Kinetic measurements of one enzymatic reaction
Lactococcus lactis subsp. cremoris: aminoacylase (EC 3.5.1.14), Q9AH13. Source: Purification and characterisation of a lactococcal aminoacylase (PMID 12682714).
  - forward direction; rate law Michaelis-Menten; recombinant; pH 7, 30 °C; Vmax 0.005662 ± 0.00027 mol s^-1 g^-1, concentration(N-Acetyl-L-tyrosine) 0.001 to 0.04 M, concentration(unknown compound) 0.02 mg/ml, Km(N-Acetyl-L-tyrosine) 0.0019 ± 0.0002 M

Reaction: H2O + N-Acetyl-L-tyrosine <-> L-Tyrosine + Acetate (SABIO-RK)